Biosynthesis of splenocin C in Streptomyces sp. CNQ431

Organism: Streptomyces sp. CNQ431 (NCBI taxon 1571532)
Biosynthetic class: NRPS, Type I; PKS
Locus: KP719128.1, positions 6356-31635
Annotation: completeness unknown, quality questionable.

Compounds
- splenocin C: C29H34N2O9, 554.2264 Da; SMILES CCC(C)C(=O)O[C@H]1[C@@H](OC(=O)[C@H]([C@H](OC(=O)[C@@H]1CC2=CC=CC=C2)C)NC(=O)C3=C(C(=CC=C3)NC=O)O)C; bioactivity: inhibitor; database ids pubchem:42626285

Genes, in cluster order
- spnA (AKA54624.1): putative RNA polymerase sigma factor. predicted role: regulatory
- spnB (AKA54625.1): acyltransferase. predicted role: biosynthetic, additional; domain order Condensation_LCL
- spnC (AKA54626.1): NRPS. predicted role: biosynthetic; domain order Condensation_Starter - AMP-binding - PCP - Condensation_LCL - CAL_domain - PKS_KR - PCP
- spnD (AKA54627.1): PKS. predicted role: biosynthetic; domain order PKS_KS(Hybrid-KS) - PKS_AT - PCP - Thioesterase
- spnE (AKA54628.1): crotonyl-CoA reductive carboxylase. predicted role: biosynthetic, additional; domain order PKS_ER
- AKA54629.1: transposase
- spnF (AKA54630.1): AMP dependent CoA-ligase. predicted role: biosynthetic, additional; domain order AMP-binding
- spnG (AKA54631.1): ACP. predicted role: biosynthetic, additional; domain order PP-binding
- spnH (AKA54632.1): phenylacetate-CoA oxygenase PaaA
- spnI (AKA54633.1): phenylacetate-CoA oxygenase PaaB
- spnJ (AKA54634.1): phenylacetate-CoA oxygenase PaaC
- spnK (AKA54635.1): phenylacetate-CoA oxygenase PaaD
- spnL (AKA54636.1): phenylacetate-CoA oxygenase PaaE. predicted role: other
- spnM (AKA54637.1): 3-oxoacyl-ACP reductase. predicted role: biosynthetic, additional; domain order PKS_KR
- spnN (AKA54638.1): tryptophan 2,3-dioxygenase
- spnO (AKA54639.1): esterase

References: PMID 25763681